DPYSL4: pathway-derived functional interactions
Reactome functional interaction network. Organism: Homo sapiens.

DPYSL4 is acted on by [catalysis, same complex, shared input] CDK5, CDK5R1, FES, FYN, NRP1, PLXNA1, PLXNA2, PLXNA3, PLXNA4, SEMA3A.
DPYSL4 is acted on by [catalysis] GSK3B.